RPL13A: innate immunity interactions
Curated in InnateDB. Organism: Homo sapiens.

EEB physically associates with RPL13A (physical association). anti bait coimmunoprecipitation, epithelial cell, prostate gland, PMID 24457600
RNF2 (RING1B) physically associates with RPL13A (physical association). anti bait coimmunoprecipitation, epithelial cell, prostate gland, PMID 24457600